SynGO synapse annotation of Drd4
Organism: Rattus norvegicus
Type: Gene Ontology causal activity model
Rationale: Fig.3: "Electron photomicrographs showing D4 immunoreactivity in axons, axon terminals and dendritic profiles in the SNr." - "Two D4-labeled dendritic profiles (d) receive asymmetric input (arrowheads) from unlabeled axon terminals (a)." - Based on the known transmembrane topology of the protein, the "integral component of ... membrane" term was chosen.. Experimental description: "Adult male Wistar rats (220-260 g) were anaesthetized w..."
Gene products: Drd4

Annotated activities:
1. activity of Drd4 [electron microscopy, immunodetection assay: PMID 14519509]
   occurs in: postsynaptic membrane (part of basal ganglion) [PMID 14519509]